Automatic matches of the figure's words to Homo sapiens gene names (unchecked): FAS, DES, LPA, SMO

Caption: Metabolic pathways involved in fatty acid and isoprenoid synthesis in oleaginous yeasts. The enzymes of the fatty acid synthase are depicted in cyan colouring. Enzymes involved in the biosynthesis of sterols are present in yeasts in the cytosol, the endoplasmic reticulum, the peroxisomes as well as the LDs, but are displayed in the figure exclusively in the endoplasmic reticulum. The synthesis, elongation and desaturation of fatty acids is more strictly compartmentalized. A straight line indicates an enzyme reaction. A dotted line indicates a series of enzymatic reactions or other steps. Proteins recruited for lipid droplet formation are mainly perilipins (black) and seipin (red). The figure was adapted after [48,49,50,51,52]. AACT: Acetyl-CoA C-acetyltransferase; AcAc-CoA: Acetoacetyl-CoA; Ac-CoA: Acetyl-CoA; ACP: Acyl carrier protein; AT: Acetyltransferase; DAG: Diacylglycerol; DES: Desaturase; DGAT: Diacylglycerol acyltransferase; DH: Dehydratase; DMAPP: Dimethylallyl pyrophosphate; ELO: Elongase; ER: Enoyl reductase; FAA: Fatty acyl-CoA synthetase; FAS: Fatty acid synthase; FPP: Farnesyl pyrophosphate; G3P: Glycerol 3-phosphate; GK: Glycerol kinase; GPAT: Glycerol-3-phosphate acyltransferases; HMGR: Hydroxymethylglutaryl-coenzyme A reductase; HMGS: Hydroxymethylglutaryl-CoA synthase; HMG-CoA: Hydroxymethylglutarate-coenzyme A; KR: Ketoacyl reductase; KS: Ketoacyl synthase; LPA: Lysophosphatidic acid; LPAT: Lysophosphatidyl acyltransferase; MPT: Malonyl/palmitoyl transferase; PA: Phosphatidic acid; PAP: Phosphatidate phosphatase; PPT: Phosphopantetheinyl transferase; SE: Sterol ester; SMO: Squalene monooxygenase; SQ: Squalene; TAG: Triacylglyceride. Created at https://BioRender.com
Paper: Sustainable Lipid Production with Cutaneotrichosporon oleaginosus: Insights into Metabolism, Feedstock Valorization and Bioprocess Development. Marion Ringel, et al. Microorganisms. 2025 Sep;13(9). PMC12471676, F2
Pathway figure: Metabolic pathways involved in fatty acid and isoprenoid synthesis in oleaginous yeasts
